Organism: Homo sapiens

Ligands in cell-cell communication lists:
1. CD244 (Natural killer cell receptor 2B4): listed by NicheNet v2
2. IGSF21 (Immunoglobulin superfamily member 21): listed by NicheNet v2
3. NTM (Neurotrimin): listed by NicheNet v2

Receptor: CD79B
Protein name: B-cell antigen receptor complex-associated protein beta chain